Organism: Homo sapiens
Source: PhosphoSitePlus regulatory sites

Modified sites with a known effect (11):
- K9 ubiquitylation: ATLIYVDkENGEPGT | domain Securin | function: protein degradation | note: required for sister chromatid separation | PMID 11179223
- S31 phosphorylation: LKLGSGPsIKALDGR | domain Securin | function: protein degradation; ubiquitination; enzymatic activity, induced | process: chromatin organization, altered | note: 1) Phosphorylation of securing leads to premature activation of separase. 2) Prevention of securin phosphorylation leads to impaired chromosome segregation and thereby leads to DNA damage. | PMID 24781523
- K48 ubiquitylation: VSTPRFGkTFDAPPA | domain Securin | function: protein degradation | PMID 20080579
- T60 phosphorylation: PPALPKAtRKALGTV | domain Securin | function: molecular association, regulation | note: nuclear localization | PMID 30154144
- T66 phosphorylation: ATRKALGtVNRATEK | domain Securin | function: protein degradation; ubiquitination; enzymatic activity, induced | process: chromatin organization, altered | note: 1) Phosphorylation of securing leads to premature activation of separase. 2) Prevention of securin phosphorylation leads to impaired chromosome segregation and thereby leads to DNA damage. | PMID 24781523
- S87 phosphorylation: PLKQKQPsFSAKKMT | domain Securin | function: protein degradation; ubiquitination; enzymatic activity, induced | process: chromatin organization, altered | note: 1) Phosphorylation of securing leads to premature activation of separase. 2) Prevention of securin phosphorylation leads to impaired chromosome segregation and thereby leads to DNA damage. | PMID 24781523
- S89 phosphorylation: KQKQPSFsAKKMTEK | domain Securin | function: protein degradation; ubiquitination; enzymatic activity, induced | process: chromatin organization, altered | note: 1) Phosphorylation of securing leads to premature activation of separase. 2) Prevention of securin phosphorylation leads to impaired chromosome segregation and thereby leads to DNA damage. | PMID 24781523
- S165 phosphorylation: LFQLGPPsPVKMPSP | domain Securin | function: protein stabilization; molecular association, regulation; phosphorylation | process: carcinogenesis, altered; transcription, induced; signaling pathway regulation | protein binding: CTNNB1 (induced) | note: induces GSK3B dephosphorylation, regulates Wnt/?-catenin signaling | PMID 37400529
- S171 phosphorylation: PSPVKMPsPPWESNL | domain Securin | function: protein stabilization; molecular association, regulation; phosphorylation | process: carcinogenesis, altered; transcription, induced; signaling pathway regulation | protein binding: CTNNB1 (induced) | note: induces GSK3B dephosphorylation, regulates Wnt/?-catenin signaling | PMID 37400529
- S183 phosphorylation: SNLLQSPsSILSTLD | domain Securin | function: protein degradation | process: cell cycle regulation | PMID 21757741
- S184 phosphorylation: NLLQSPSsILSTLDV | domain Securin | function: protein degradation | process: cell cycle regulation | PMID 21757741

Protein: PTTG1 (PTTG1 regulator of sister chromatid separation, securin)
Protein type: Cell cycle regulation; Oncoprotein
UniProt: O95997
